# ACAD8
Organism: Homo sapiens
Identifier: Q9UKU7
Protein name: Isobutyryl-CoA dehydrogenase, mitochondrial

Regulation collected from pathway and interaction resources:
AR (Androgen receptor) regulates transcription of ACAD8 [HTRIdb; PMID 20610535]
FOXP3 (Forkhead box protein P3) regulates transcription of ACAD8 [HTRIdb; PMID 20554955]
Binding partners, no direction known: ACAD8 [HINT, HPRD; PMID 14752098]

Intercellular roles and location: intracellular